alpha-D-ribose 1,5-bisphosphate aldose-ketose-isomerase
KEGG reaction R10555

Equation
D-Ribose 1,5-bisphosphate <=> D-Ribulose 1,5-bisphosphate

Compounds
D-Ribose 1,5-bisphosphate (C01151, C5H12O11P2)
D-Ribulose 1,5-bisphosphate (C01182, C5H12O11P2)

Substrate-product pairs
D-Ribose 1,5-bisphosphate / D-Ribulose 1,5-bisphosphate (RC01151)

Pathways
Pentose phosphate pathway (map00030)
Metabolic pathways (map01100)

Modules
Pentose bisphosphate pathway (nucleoside degradation), archaea, nucleoside/NMP => 3-PGA/glycerone phosphate (M00968)

Enzymes
ribose-1,5-bisphosphate isomerase (EC 5.3.1.29)

Orthologs
ribose 1,5-bisphosphate isomerase (K18237)

Cross-references
RHEA: 32246
